# Familial exudative vitreoretinopathy
KEGG disease H00589
Category: Nervous system disease

Familial exudative vitreoretinopathy (FEVR) is inherited retinal disorders with ocular manifestations that are caused by alterations in the Wnt signaling network. FEVR has an abnormal vascularization of the peripheral retina with the formation of retinal folds, retinal detachment, and in many cases the creation of a fibrovascular membrane located behind the lens. Mutations in NDP, FZD4, and LRP5 have been reported to be responsible for ophthalmic diseases including Norrie disease, FEVR, and osteoporosis pseudoglioma syndrome. The proteins encoded by these genes have all been shown to participate in the Wnt/Norrin signaling pathway. Recently, heterozygous mutations in TSPAN12, which is a component of the Norrin-FZD4-LRP5 signaling complex, have been found to be responsible for autosomal dominant FEVR.

## Genes
- (EVR1) FZD4 (frizzled class receptor 4)
- (EVR2) NDP (norrin cystine knot growth factor NDP)
- (EVR4) LRP5 (LDL receptor related protein 5)
- (EVR5) TSPAN12 (tetraspanin 12)
- (EVR6) ZNF408 (zinc finger protein 408)
- (EVR7) CTNNB1 (catenin beta 1)
- (EVR8) LRP6 (LDL receptor related protein 6)

## Pathways
- Wnt signaling pathway (hsa04310)

## Networks
- WNT signaling (nt06505)

## Classification
- Human diseases in ICD-11 classification > 20 Developmental anomalies > Structural developmental anomalies primarily affecting one body system > Structural developmental anomalies of the eye, eyelid or lacrimal apparatus > LA13  Structural developmental anomalies of the posterior segment of eye
- Pathway-based classification of diseases > Signal transduction > nt06505  WNT signaling

## Comment
- Exudative vitreoretinopathy 3 (EVR3) results from a deletion at chromosome 11p13-p12.

## Cross-references
- ICD-11: LA13.3
- MeSH: D000080345
- OMIM: 133780 305390 601813 613310 616468 617572 621268

## References
- Clevers H. Eyeing up new Wnt pathway players. Cell 139:227-9 (2009) doi:10.1016/j.cell.2009.09.027
- Nikopoulos K et al. Overview of the mutation spectrum in familial exudative vitreoretinopathy and Norrie disease with identification of 21 novel variants in FZD4, LRP5, and NDP. Hum Mutat 31:656-66 (2010) PMID:20340138 [EVR1 EVR2 EVR4]
- Junge HJ et al. TSPAN12 regulates retinal vascular development by promoting Norrin- but not Wnt-induced FZD4/beta-catenin signaling. Cell 139:299-311 (2009) PMID:19837033 [EVR5]
- Collin RW et al. ZNF408 is mutated in familial exudative vitreoretinopathy and is crucial for the development of zebrafish retinal vasculature. Proc Natl Acad Sci U S A 110:9856-61 (2013) PMID:23716654 [EVR6]
- Panagiotou ES et al. Defects in the Cell Signaling Mediator beta-Catenin Cause the Retinal Vascular Condition FEVR. Am J Hum Genet 100:960-968 (2017) PMID:28575650 [EVR7]
- Li S et al. Variants in the Wnt co-receptor LRP6 are associated with familial exudative vitreoretinopathy. J Genet Genomics 49:590-594 (2022) PMID:34896607 [EVR8]
